Chemical binding to tubulin in oocytes leading to aneuploid offspring
Adverse outcome pathway 106, AOP-Wiki. Short name: Tubulin binding and aneuploidy
OECD status: Under Review

Abstract:
Aneuploidy, an abnormal number of chromosomes, arising during meiosis in germ cells represents the most common chromosomal abnormality at birth and is the leading cause of pregnancy loss in humans. Aneuploidy can affect any chromosome, and data in rodents suggest that neither aneuploid sperm nor aneuploid oocytes are selected against at fertilization. Therefore, an increase in germ cell aneuploidy is expected to result in an increase in aneuploid pregnancies. The etiology of human aneuploidy is still not well understood, although there is strong evidence supporting a preferential occurrence during female meiosis I and a positive correlation with maternal age. There is extensive evidence in animal models that chemicals can induce aneuploidy by interfering with the proper functioning of the meiotic spindle and other aspects of chromosome segregation. Over 15 chemicals have been shown to induce aneuploidy in mammalian oocytes and the majority of these chemicals interfere with microtubule dynamics during meiosis. In addition to these animal studies, there is also one reported case in which environmental exposure to trichlorfon, an organophosphate insecticide, was associated with a cluster of Down syndrome cases among women in a Hungarian community. The present AOP focuses on the induction of aneuploidy in mammalian oocytes as a consequence of chemical binding to tubulin (MIE). In this AOP, chemicals that bind to tubulin lead to the depolymerization of microtubules (KE1). Extensive microtubule depolymerization leads to meiotic spindle disorganization (KE2), which in turns lead to altered chromosome dynamics (KE3) and the generation of aneuploid oocytes (KE4). Aneuploid oocytes can be fertilized and generate aneuploid offspring (AO). There is ample empirical evidence supporting this AOP and the overall weight of evidence is strong.

Events in order:
1. Molecular initiating event: Binding, Tubulin [molecular level]
2. Key event: Disruption, Microtubule dynamics [molecular level]
3. Key event: Disorganization, Meiotic Spindle [cellular level]
4. Key event: Altered, Meiotic chromosome dynamics [cellular level]
5. Key event: Altered, Chromosome number [cellular level]
6. Adverse outcome: Increase, Aneuploid offspring [individual level]

Causal links:
- Binding, Tubulin -> Disruption, Microtubule dynamics (adjacent, evidence high)
- Disruption, Microtubule dynamics -> Disorganization, Meiotic Spindle (adjacent, evidence moderate)
- Disorganization, Meiotic Spindle -> Altered, Meiotic chromosome dynamics (adjacent, evidence moderate)
- Altered, Meiotic chromosome dynamics -> Altered, Chromosome number (adjacent, evidence low)
- Altered, Chromosome number -> Increase, Aneuploid offspring (adjacent, evidence high)
- Binding, Tubulin -> Altered, Chromosome number (non-adjacent, evidence high)

Prototypical stressors: Colchicine (CAS 64-86-8); Vinblastine sulfate (CAS 18556-44-0); Benomyl (CAS 17804-35-2); Nocodazole (CAS 31430-18-9)

Taxa (evidence): Mus musculus (high), Homo sapiens (moderate), Hamster (moderate)
Life stages: Adult, reproductively mature (high)
Sex: Female (high)

Background:
Aneuploidy is associated with serious human health effects. Approximately 10–30% of human zygotes, 50% of spontaneous abortions, and 0.3% of human newborns are aneuploid [Hassold et al., 2007; Nagaoka et al., 2012; Webster and Schuh, 2017]. Cytogenetic analyses of human oocytes and preimplantation embryos have reported frequencies of aneuploidy in excess of 50% [Magli et al., 2001; Munne, 2002; Kuliev et al., 2003]. In these studies, the overall aneuploidy frequency is estimated from the analysis of a subset of chromosomes, which may affect the accuracy of the estimate.
Aneuploidy can affect any chromosome [Nagaoka et al., 2012; Webster and Schuh, 2017], although there is evidence that acrocentric chromosomes may be more frequently involved in aneuploidy than metacentric chromosomes [Nicolaidis and Petersen, 1998; Hassold et al., 2007; Gianaroli et al., 2010]. In humans, only trisomies for a few autosomal chromosomes (13, 18 and 21) and aneuploidies of the sex chromosomes are compatible with life. These aneuploidies have important developmental, neurological and reproductive effects. Trisomy 21 or Down syndrome, with an occurrence of ~1/720 births, is the most common genetic abnormality in newborns [Hassold et al., 2007].
The etiology of human aneuploidy is still not well understood, although there is strong evidencesupporting a preferential occurrence during female meiosis I and a positive correlation with maternal age [Hunt and Hassold, 2002; Nagaoka et al., 2012]. The prevalence of chromosome segregation errors during female meiosis is clearly supported by the application of state-of-the-art genomic approaches, such as Comparative Genomic Hybridization (CGH), array-Comparative Genomic Hybridization (aCGH), SNP-arrays [Handyside, 2012; Nagaoka et al., 2012] and next generation sequencing (NGS) [Hou et al., 2013; Kung et al., 2015; Treff et al., 2016].
The present AOP focuses on chemical binding to tubulin that causes depolymerization of microtubules and generation of aneuploid cells. Although this molecular initiating event can occur in any cell, the adverse outcome is the generation of aneuploid conceptuses; therefore, this AOP is specific to germ cells, and in particular, to female germ cells.
References
Gianaroli L, Magli MC, Cavallini G, Crippa A, Capoti A, Resta S, Robles F, Ferraretti AP. 2010. Predicting aneuploidy in human oocytes: key factors which affect the meiotic process. Hum Reprod 25:2374-2386.
Handyside AH. 2012. Molecular origin of female meiotic aneuploidies. Biochim Biophys Acta 1822:1913-1920.
Hassold T, Hall H, Hunt P. 2007. The origin of human aneuploidy: Where we have been, where we are going. Hum Mol Genet 16: R203–R208.
Hou Y, Fan W, Yan L, Li R, Lian Y, Huang J, Xu L, Tand F, Xiw XS, Qiao J. 2013. Genome analyses of single human oocytes. Cell 155:1492-1506.
Hunt PA, Hassold TJ. 2002. Sex matters in meiosis, Science 296:2181-2183.
Kuliev A, Cieslak J, Ilkevitch Y, Verlinsky Y. 2003. Chromosomal abnormalities in a series of 6,733 human oocytes in preimplantation diagnosis for age-related aneuploidies. Reprod Biomed Online 6:54-59.
Kung A, Munné S, Bankowski B, Coates A, Wells D. 2015. Validation of next-generation sequencing for comprehensive chromosome screening of embryos. Reprod Biomed Online 31:760-769.
Magli MC, Gianaroli L, Ferraretti AP. 2001. Chromosomal abnormalities in embryos. Mol Cell Endocrinol 183:S29-34.
Munne S. 2002. Preimplantation genetic diagnosis of numerical and structural chromosome abnormalities. Reprod Biomed Online 4:183-196.
Nagaoka SI, Hassold TJ, Hunt PA. 2012. Human aneuploidy: Mechanisms and new insights into an age-old problem. Nat Rev Genet 13:493–504.
Nicolaidis P, Petersen MB. 1998. Origin and mechanisms of non-disjunction in human autosomal trisomies. Hum Reprod 13:313-319.
Treff NR, Kirsher RL, Tao X, Garnsey H, Boher C, Silva E, Landis J, Taylor D, Scott RT, Woodruff TK, Duncan FE. 2016. Next Generation Sequencing-based comprehensive chromosome screening in mouse polar bodies, oocytes, and embryos. Biol Reprod 94:76
Webster A, Schuh M. 2017. Mechanisms of aneuploidy in human eggs. Trends Cell Biol 27:55-68.

Evidence for chemical initiation (Binding, Tubulin):
Colchicine is a prototypical spindle poison that has been extensively used to investigate binding to tubulin. The kinetics of colchicine binding are well established [Lambeir and Engelborghs, 1981; Engelborghs, 1998] and can be measured experimentally with high precision [Hamel and Lin, 1981]. Colchicine binds non-polymerized α/β dimeric tubulin by a two-step process. The first step is rapid but weak, resulting in the formation of an initial pre-equilibrium complex, which involves a low affinity binding of colchicine that is reversible. This is followed by slow conformational changes in tubulin, which finally lead to the formation of an irreversible final state tubulin–colchicine complex that has high activation energy [Garland 1978]. The conformational change in tubulin heterodimers, followed by the addition of the complex at the ends of microtubules, is responsible for the suppressed polymerization at microtubule ends leading to their depolymerization [Ravelli et al., 2004]. The binding kinetics have been studied at different temperatures. The standard enthalpy change of the first step (ΔH°1 = -33±8 kJ · mol–1) and the activation energy of the second step (ΔH°2 = 100±5 kJ · mol–1) were determined based on the temperature dependence [Lambeir and Engelborghs, 1981]. Using eight different analogues to study the binding mechanisms of colchicine, it was demonstrated that the C-ring of colchicine is responsible for the first step of the binding mechanism, while the second step involves the rearrangement of the initial complex to interact with the A-ring [Engelborghs, 1998].
Other chemicals are also known to bind to tubulin [Marchetti et al., 2016]. These chemicals can be grouped in two general classes: colchicine domain binders and vinca domain binders.
Known colchicine domain binders:
1. Podophyllotoxin ((5R,5aR,8aR,9R)-5-hydroxy-9-(3,4,5-trimethoxyphenyl)-5a,6,8a,9-tetrahydro-5H-[2]benzofuro[5,6-f][1,3]benzodioxol-8-one, POD) has a trimethoxybenzoic chemical structure similar to colchicine. It inhibits colchicine binding to the colchicine-binding domain of tubulin. However, although colchicine and podophyllotoxin bind in the same pocket on β-tubulin, their binding sites are not completely overlapping [Desbene and Giorgi-Renault 2002].
2. 2-methoxyestradiol ((8R,9S,13S,14S,17S)-2-methoxy-13-methyl-6,7,8,9,11,12,14,15,16,17-decahydrocyclopenta[a]phenanthrene-3,17-diol, 2ME) binds to the colchicine domain of tubulin [D'Amato et al. 1994].
3. Nocodazole (methyl (5-[2-thienylcarbonyl]-1H-benzimidazol-2-yl, NOC) belongs to the group of benzimidazole derivatives that were patented, as a class, for the treatment of cancer in conjunction with other pharmaceuticals. Nocodazole has been shown to bind in the colchicine domain [Xu et al. 2002].
4. Benomyl (methyl N-[1-(butylcarbamoyl)benzimidazol-2-yl]carbamate, BEN), another benzimidazole derivative, is the active compound in several agricultural fungicides. The benomyl-binding site is located in the core of β-tubulin at a site distinct from the colchicine domain [Clement et al. 2008].
5. Carbendazim (methyl N-(1H-benzimidazol-2-yl)carbamate, MBC) is a fungicide commonly used in agriculture for the control of a wide range of fungal diseases. Carbendazim is the methylbenzimidazolcarbamate product of the spontaneous hydrolyzation process incurred by benomyl in aqueous solution (it is the major metabolite). Therefore, it is at least partially responsible for the benomyl effects observed in vivo. The affinity of carbendazim for mammalian tubulin is less than that of benomyl, most probably because it lacks the position 1 side chain of benomyl. Like benomyl, carbendazim does not compete with colchicine for binding to tubulin [Yenjerla et al., 2008].
6. Thiabendazole (4-(1H-benzimidazol-2-yl)-1,3-thiazole, TBZ) is a benzimidazole-derived anthelmintic and an agricultural fungicide, structurally related to NOC, benomyl and MBC. TBZ competitively inhibits MBC binding to fungal tubulin [Davidse and Flach, 1978].
7. ABT-751 (N-(2-((4-hydroxyphenyl)amino)pyridin-3-yl)-4-methoxybenzenesulfonamide) has a scaffold based on a benzsulfamide group. It was identified as a potent antiproliferative agent and was subsequently found to be an antitubulin agent by targeting the colchicine binding site [Yoshimatsu et al., 1997].
8. A compound base on m-ethoxyaniline group (2-(6-ethoxy-3-(3-ethoxyphenylamino)-1-methyl-1,4-dihydroindeno[1,2-c]pyrazol-7-yloxy)acetamide) showed noteworthy low nanomolar potency against cancer cell lines. In mechanistic studies, it inhibited tubulin polymerization and disorganized microtubule by binding to tubulin colchicine binding site [Liu et al., 2016].
Vinca domain binders:
The vinca alkaloids, a class of antimitotic compounds derived from the periwinkle plant, Catharanthus roseus [Cutts et al., 1960], bind near the GTP-binding site on the β-subunit of tubulin at a site distinct from the colchicine-binding one [Rai and Wolff 1996]. Vinblastine and vincristine are ﬁrst-generation vinca alkaloids [Kingston, 2009]. At low concentrations, vincas bind to the plus ends of microtubules producing a conformational change of dimers from a straight ‘‘growing’’ vector to a curved ‘‘peeling’’ vector [Toso et al., 1993]. At higher concentrations, the vinca alkaloids have afﬁnity for free tubulin heterodimers, again potentially forming an altered, curved geometry of the dimeric biological vector [Warfield and Bouck, 1974]. Although vincas do not share structural similarity with colchicine and bind to a different site on tubulin, they similarly act by destabilizing microtubules [Stanton et al., 2011].
Vinca domain binders include:
1. Vinblastine (dimethyl (2β,3β,4β,5α,12β,19α)-15-[(5S,9S)-5-ethyl-5-hydroxy-9-(methoxycarbonyl)-1,4,5,6,7,8,9,10-octahydro-2H-3,7-methanoazacycloundecino[5,4b]indol-9-yl]-3-hydroxy-16-methoxy-1-methyl-6,7-didehydroaspidospermidine-3,4-dicarboxylate, VBL) is an anticancer drug that is used extensively. The crystal structure of vinblastine bound to tubulin has been determined [Gigant et al., 2005]. In contrast with the binding site for colchicine, which is mostly embedded in β-tubulin subunit, the vinblastine binding site is shared equally between α/β-heterodimer [Marchetti et al., 2016]. In the β-subunit, vinblastine interacts through van der Waals contacts with residues Serβ174-Aspβ179, Asnβ206-Aspβ211, Pheβ214 and Tyrβ224; while in the α-subunit, Pheα351, Lysα352, Valα353 and Ileα355 delimit the pocket occupied by VBL. Amino acids Proβ222 and Asnα329 are also involved in hydrogen bond interactions with VBL [Marchetti et al., 2016]. Following a mechanism similar to colchicine, VBL binds to tubulin in two consecutive steps: formation of a rapid equilibrium complex followed by a slower rearrangement linked to changes in the structure of the heterodimer. A major effect of VBL is the formation of spiral-like tubulin aggregates [Weisenberg and Timasheff, 1970; Himes, 1991]. VBL binds to microtubule ends [Wilson et al., 1982] and at low concentrations suppresses the dynamic instability of plus ends [Toso et al., 1993]. When used at much higher concentrations, VBL depolymerizes microtubules, giving rise in particular to protofilament spirals and curls.
2. Vincristine (methyl (3aR,3a1R,4R,5S,5aR,10bR)-4-acetoxy-3a-ethyl-9-((5S,7S,9S)-5-ethyl-5-hydroxy-9-(methoxycarbonyl)1,4,5,6,7,8,9,10-octahydro-2H-3,7-methano[1]azacycloundecino[5,4-b]indol-9-yl)-6-formyl-5-hydroxy-8-methoxy-3a,3a1,4,5,5a,6,11,12-octahydro-1H-indolizino[8,1-cd]carbasole-5-carboxylate, VCR) is an anticancer drug that binds to tubulin in the vinca binding domain [Kingston, 2009].
3. Vinflunine (methyl (3aR,3a1R,4R,5S,5aR,10bR)-4-acetoxy-9-((4R,6R,8S)-4-(1,1-difluoroethyl)-8-(methoxycarbonyl)-1,3,4,5,6,7,8,9-octahydro-2,6-methanoazecino[4,3-b]indol-8-yl)-3a-ethyl-5-hydroxy-8-methoxy-6-methyl-3a,3a1,4,5,5a,6,11,12-octahydro-1H-indolizino[8,1-cd]carbazole-5-carboxylate) is a florinated Vinca alkaloid, like vinblastine and vincristine, and appears to interact at the Vinca binding domain [Kruczynski et al., 1998].
4. Vintafolide ((2R,5S,8S,11S,14S,19S)-19-(4-(((2-amino-4-oxo-3,4-dihydropteridin-6-yl)methyl)amino)benzamido)-5,8,14-tris(carboxymethyl)-2-(((2-((2-((3aR,3a1R,4R,5S,5aR,10bR)-3a-ethyl-9-((5S,7R,9S)-5-ethyl-5-hydroxy-9-(methoxycarbonyl)-1,4,5,6,7,8,9,10-octahydro-2H-3,7-methano[1]azacycloundecino[5,4-b]indol-9-yl)-4,5-dihydroxy-8-methoxy-6-methyl-3a,3a1,4,5,5a,6,11,12-octahydro-1H-indolizino[8,1-cd]carbazole-5-carbonyl)hydrazine-1-carbonyl)oxy)ethyl)disulfanyl)methyl)-11-(3-guanidinopropyl)-4,7,10,13,16-pentaoxo-3,6,9,12,15-pentaazaicosanedioic acid) is a drug conjugate consisting of a small molecule targeting the folate receptor and vinblastine. Vintafolide is designed to deliver vinblastine selectively to cells over-expressing the folate receptor such as ovarian cancer cells [Vergote and Leamon, 2015].

Regulatory relevance (Increase, Aneuploid offspring):
Various international regulatory agencies have established policies and practices for the assessment and management of heritable mutagenic hazards. Indeed, heritable effects are an important regulatory endpoint noted by agencies around the world [Yauk et al., 2015a].
The World Health Organization (WHO)/International Programme on Chemical Safety (IPCS) developed a harmonized scheme for mutagenicity testing. In this document the relationship between somatic cell mutagenicity and germ cell risk is summarized as: “For substances that give positive results for mutagenic effects in somatic cells in vivo, their potential to affect germ cells should be considered. If there is toxicokinetic or toxicodynamic evidence that germ cells are actually exposed to the somatic mutagen or its bioactive metabolites, it is reasonable to assume that the substance may also pose a mutagenic hazard to germ cells and thus a risk to future generations.” [Eastmond et al., 2009].
Thus, assessment of heritable mutagenic hazards such as aneuploidy, are an important regulatory endpoint. During drug and chemical development, agents that induce aneuploidy would not be developed further. There is currently not a specific example that can be referenced of a regulatory decision based on this adverse outcome. However, the UK Committee on Mutagenicity of Chemicals in Foods, Consumer Products and the Environment in its 2007 annual report (https://www.gov.uk/government/collections/com-guidance-statements) did recommend that the risk assessment of certain benzimidazoles be conducted solely on the aneugenic properties of these compounds.
The development of AOPs related to mutagenicity in germ cells [Yauk et al., 2015b; 2016] is expected to aid the identification of potential hazards to germ cell genomic integrity and support regulatory efforts to protect population health.

Overall assessment:
Strong.
A comprehensive review of the literature (Supplementary Table 1) was conducted to gather the available studies in which the effects of microtubule inhibitors were tested for the induction of aneuploidy in female germ cells. The focus of this AOP is on spindle poisons that bind to tubulin resulting in microtubule depolymerization leading to abnormalities in spindle function and chromosomal dynamic ultimately resulting in an egg with an abnormal number of chromosomes. Although chemicals with different mechanism of actions, such as topoisomerase II inhibitors, also have strong data showing aneugenic activity in female germ cells [Mailhes and Marchetti, 2005; Pacchierotti et al., 2007], chemicals that bind to tubulin represent the largest class for which the aneugenic activity has been evaluated [Marchetti et al., 2016]. Studies providing sufficient information regarding doses, timing of exposure and egg collection, and experimental results were considered to assess the empirical data supporting each of the KEs and KERs. It should be noted that, as mentioned before, few studies have investigated multiple KEs within the same study design and the majority of the data available refers to the induction of aneuploidy. An additional complication is that the MIE and first KE (microtubule depolymerization) are most often assessed in acellular systems rendering the quantitative assessment of the concordance among upstream KEs and downstream KEs complex. However, those few cases where multiple KEs were investigated showed concordance for both dose-related and time-related effects [Shen et al., 2005; Eichenlaub-Ritter et al., 2007]. As a whole, we consider the studies in Supplementary Table 1 to provide extensive and convincing evidence that tubulin-binding chemicals cause microtubule depolymerization and spindle disturbances leading to the generation of aneuploid eggs. Strong in vivo dose-response data on the induction of aneuploid eggs is available for several chemicals, including colchicine, benomyl, and vinblastine [reviewed in Mailhes and Marchetti, 1994; 2005; Pacchierotti et al., 2007]. Data with colchicine is also available to demonstrate that aneuploid eggs are fertilized and that the frequencies of aneuploidy are similar before and after fertilization [Mailhes et al., 1990]. Overall, we consider that the available data provide high support for this AOP as a whole, while empirical support for the different KERs is varied.

Domain of applicability:
Although the molecular initiating event and a few of the key event can occur in any cell type, the adverso outcome is require these events to occur in the oocyte. Thus, the present AOP should be considered specific to female germ cells exposed in the peri-ovulation period. The majority of data in this AOP were derived from experiments in mice, however, relevant endpoints have been evaluated in a variety of higher and lower eukaryotes. The available results on the induction of aneuploidy by the prototype tubulin-binding chemical colchicine in oocytes of species other than Mus musculus are qualitatively consistent with mouse data, in agreement with the similarities in the mechanism of action across several Phyla and the high degree of homology of tubulin across species. Evidence for microtubule depolymerization and spindle disorganization has been obtained in human oocytes exposed in culture to colchicine. In addition, the similarities in oogenesis between rodents and humans suggest that the MIE and KEs are conserved and would occur in human oocytes also. Therefore, the AOP should apply to any species that produce eggs.

Essentiality of the key events:
Not all events within this AOP can be tested for essentiality. This is due to technical limitations at this time. However, there is one study demonstrating the essentiality of proper spindle organization for correct chromosome congression and segregation. Ou et al. [2010] showed that depletion of the microtubule organizing centres (required for spindle organization) leads to increase in the incidence spindle and chromosome dynamic abnormalities. Moreover, studies with mice deficient in specific spindle assembly checkpoint proteins show an increase in the occurrence of high levels of aneuploid oocytes [Leland et al., 2009; McGuinness et al., 2009; reviewed in Mailhes and Marchetti, 2010].
The final step of the AOP requires the transmission of the aneuploid condition from the oocyte to the offspring. Since the available data suggest that there is a narrow window of sensitivity for the induction of aneuploidy by spindle poisons (around the time of resumption of meiosis in preparation for ovulation) it could be possible to wait longer periods of time after the administration of colchicine, or any other of the chemicals listed in this AOP, and demonstrate that under these conditions there is no transmission of aneuploidy to the offspring. However, no such study has been conducted.

Weight of evidence:
Biological plausibility of the KERs is strong. There is clear understanding of the MIE for many of the chemicals listed in this AOP. Both the colchicine- and vinca alkaloid-binding sites on tubulin are characterized in detail. The consequences of chemical binding to tubulin for microtubule dynamics are also qualitatively and quantitatively well understood. It also broadly accepted that microtubule dynamics is essential for proper spindle assembly and function. There is less understanding of why the SAC is unable to prevent meiotic progression in the presence of misaligned chromosomes [Marchetti et al., 2006; Webster and Schuh, 2017] and this represent a key research gap.
Empirical support for the KERs is generally strong, although the empirical evidence and our understanding of the KER between abnormalities in chromosome dynamics and generation of an aneuploidy egg is limited. The strongest empirical support is associated with the indirect KER linking binding of chemicals to tubulin with the induction of aneuploid eggs. Overall, the timescale of events, from the initial biochemical interactions (MIE) occurring within seconds to minutes of exposure, through disruption of spindle (KE2) and chromosome alignment and segregation in meiosis (KE3) occurring in the following hours, to the formation and ovulation of an aneuploid oocyte (KE4) and to its possible fertilization, which would occur later on, is fully coherent and consistent with the timeline of oocyte development and fertilization [Marchetti et al., 2016]. Moreover, examination of the incidence of events occurring across doses for KE2, KE3 and KE4 after in vitro exposure of oocytes to nocodazole [Shen et al., 2005] and 2-methoxyestradiol [Eichenlaub-Ritter et al., 2007] supports the order and linkages between the KEs across the AOP.
The comparison between the lowest effective concentrations inducing each subsequent event is complex because colchicine binding to tubulin and microtubule depolymerization are measured in acellular systems, whereas, spindle disorganization and altered chromosome alignment and segregation are mostly analysed in cultured oocytes, and induction of aneuploid oocytes and zygotes is assessed after treatment of laboratory rodents by intraperitoneal or oral administrations. Cells in culture may respond to chemical exposure with a different sensitivity than whole organisms [Sun et al., 2005], and a comparison between in vitro molar concentrations and mg/kg body weight of in vivo administered doses can be done only roughly, based on many assumptions. Furthermore, few in vitro experiments were aimed at identifying the Lowest Effective Tested Concentration, or were even conducted at multiple concentration levels. In many cases, experiments aimed to test the hypothesis that a given effect was elicited by chemical disruption of a certain process, and to do this, high doses were used. The published work shows that there is progressivity between dose, severity of spindle damage and degree of aneuploidy, from one to several involved chromosomes up to a complete inhibition of chromosome segregation and arrest of oocytes at meiosis I [Russo and Pacchierotti, 1988; Mailhes et al., 1990; Mailhes and Aardema, 1992; Mailhes et al., 1993; Sun et al., 2005; Eichenlaub-Ritter et al., 2007].

Quantitative considerations:
As described in the previous sections of the AOP, it is well established that chemicals that bind to tubulin affect the polymerization of microtubules triggering abnormalities in the meiotic spindle and the subsequent chromosomal missegregation. There is also sufficient evidence to show that these events increase with dose in a manner that is consistent with this AOP. Binding to tubulin seems to increase linearly with dose, however, microtubule depolymerization must exceed a threshold before abnormalities in the meiotic spindles become apparent. There is also sufficient evidence that there is a threshold for the induction of aneuploidy. However, the precise quantitative relationship has not been established and it may be different for different chemicals. This is because different chemicals may induce different degrees of arrest at the metaphase of the first meiotic division which would prevent the manifestation of the aneuploidy in metaphase II oocytes.

Potential applications:
There are no established OECD test guidelines (TG) for measuring aneuploidy in oocytes. However, there are several existing TGs, such as the in vivo and in vitro micronucleus test (OECD TG 474 and OECD TG 487) and the in vivo and in vitro chromosomal aberration test (OECD TG 475 and OECD TG 473), and one specific to spermatogonial cells (OECD TG 483) that although not specifically designed to detect aneuploidy can provide evidence of aneugenic activity. Although it is generally assumed that data obtained in somatic cells can be extrapolated to germ cells to inform regulatory decisions, the availability of germ cell data is critical for the proper classification of products under the Globally Harmonized System (GHS) of classification and labelling [United Nations, 2013]. In addition, the recent International Workshops on Genotoxicity Testing that took place in Tokyo, Japan in November 2017 included a workgroup that addressed the risk of aneugens for human health assessment. As part of the work, the group reviewed all available data for germ cell aneugens in mammals, independently of the mechanism of action. Therefore, the present AOP addresses at topic of high interest among the genotoxicity community and may help in identifying research gaps and direct future work.

References:
Eichenlaub-Ritter U, Winterscheidt U, Vogt E, Shen Y, Tinneberg HR, Sorensen R. 2007. 2-methoxyestradiol induces spindle aberrations, chromosome congression failure, and nondisjunction in mouse oocytes. Biol Reprod 76:784–793.
Leland S, Nagarajan P, Polyzos A, Thomas S, Samaan G, Donnell R, Marchetti F, Venkatachalam S. 2009. Heterozygosity for a Bub1 mutation causes female-specific germ cell aneuploidy in mice. Proc Natl Acad Sci USA 106:12776-12781.
Mailhes JB, Marchetti F. 1994. Chemically-induced aneuploidy in mammalian oocytes. Mutat Res 320:87-111.
Mailhes JB, Marchetti F. 2005. Mechanisms and chemically-induced aneuploidy in rodent germ cells. Cytogenet Genome Research 111:384-391.
Mailhes JB, Marchetti F. 2010. Advances in understanding the genetic causes and mechanisms of female germ cell aneuploidy. Exp Rev Obst Gyn 5:687–706.
Mailhes JB, Aardema MJ, Marchetti F. 1993. Investigation of aneuploidy induction in mouse oocytes following exposure to vinblastine-sulfate, pyrimethamine, diethylstilbestrol diphosphate, or chloral hydrate. Environ Mol Mutagen 22:107–114.
Mailhes JB, Carabatsos MJ, Young D, London SN, Bell M, Albertini DF. 1999. Taxol-induced meiotic maturation delay, spindle defects, and aneuploidy in mouse oocytes and zygotes. Mutat Res 423:79-90
Marchetti F, Massarotti A, Yauk CL, Pacchierotti F, Russo A. 2016. The adverse outcome pathway (AOP) for chemical binding to tubulin in oocytes leading to aneuploid offspring. Environ Mol Mutagen 57:87-113.
McGuinness BE, Anger M, Kouznetsova A, Gil-Bernabé AM, Helmhart W, Kudo NR, Wuensche A, Taylor S, Hoog C, Novak B. Nasmyth K. 2009. Regulation of APC/C activity in oocytes by a Bub1-dependent spindle assembly checkpoint. Curr Biol 19:369-380.
OECD. 2016. Test No. 473: In Vitro Mammalian Chromosomal Aberration Test, OECD Publishing, Paris. http://dx.doi.org/10.1787/9789264264649-en.
OECD. 2016. Test No. 474: Mammalian Erythrocyte Micronucleus Test, OECD Publishing, Paris. http://dx.doi.org/10.1787/9789264264762-en.
OECD. 2016. Test No. 475: Mammalian Bone Marrow Chromosomal Aberration Test, OECD Publishing, Paris. http://dx.doi.org/10.1787/9789264264786-en.
OECD. 2016. Test No. 483: Mammalian Spermatogonial Chromosomal Aberration Test, OECD Publishing, Paris. http://dx.doi.org/10.1787/9789264264786-en.
OECD. 2016. Test No. 487: In Vitro Mammalian Cell Micronucleus Test, OECD Publishing, Paris. http://dx.doi.org/10.1787/9789264264861-en.
Ou XH, Li S, Xu BZ, Wang ZB, Quan S, Li M, Zhang QH, Ouyang YC, Schatten H, Xing FQ, Sun QY. 2010. p38α MAPK is a MTOC-associated protein regulating spindle assembly, spindle length and accurate chromosome segregation during mouse oocyte meiotic maturation. Cell Cycle 9:4130-4143.
Pacchierotti F, Adler ID, Eichenlaub-Ritter U, Mailhes JB. 2007. Gender effects on the incidence of aneuploidy in mammalian germ cells. Environ Res 104:46-69.
Russo A, Pacchierotti F. 1988. Meiotic arrest and aneuploidy induced by vinblastine in mouse oocytes. Mutat Res 202:215–221.
Shen Y, Betzendahl I, Sun F, Tinneberg HR, Eichenlaub-Ritter U. 2005. Non-invasive method to assess genotoxicity of nocodazole interfering with spindle formation in mammalian oocytes. Reprod Toxicol 19:459–471.
Sun F, Betzendahl I, Pacchierotti F, Ranaldi R, Smitz J, Cortvrindt R, Eichenlaub-Ritter U. 2005. Aneuploidy in mouse metaphase II oocytes exposed in vivo and in vitro in preantral follicle culture to nocodazole. Mutagenesis 20:65–75.
United Nations 2013. Globally Harmonized System of Classification and Labelling of Chemicals (GHS), Fifth revised edition ed., New York and Geneva.
Webster A, Schuh M. 2017. Mechanisms of aneuploidy in human eggs. Trends Cell Biol 27:55-68